Reactions and enzymes of one metabolic pathway
1. ATP + L-glutamate + NH3 = ADP + phosphate + L-glutamine
   enzyme: glutamine synthetase (EC 6.3.1.2) [Homo sapiens GLUL; Mus musculus Glul; Saccharomyces cerevisiae S288C GLN1; Escherichia coli K-12 glnA; Arabidopsis thaliana GLN1-1, GLN1-2, GLN1-3, GLN1-4, GLN1-5, GLN2; Bacillus subtilis subsp. subtilis str. 168 glnA]
   note: natural substrates
   ids: KEGG R00253; MetaCyc GLUTAMINESYN-RXN; SABIO-RK 760; BRENDA BR6443
2. L-aspartate = fumarate + NH3
   enzyme: aspartate ammonia-lyase (EC 4.3.1.1) [Escherichia coli K-12 aspA; Bacillus subtilis subsp. subtilis str. 168 ansB]; methylaspartate ammonia-lyase (EC 4.3.1.2)
   note: natural substrates
   ids: KEGG R00490; MetaCyc ASPARTASE-RXN; SABIO-RK 922; BRENDA BR481
3. L-aspartate + fumarate = L-aspartate + fumarate
   enzyme: no enzyme assigned
   note: natural substrates
   ids: MetaCyc TRANS-RXN-379
Gene names in square brackets are Swiss-Prot proteins with that EC number.

Pathway: L-aspartate degradation II (aerobic) (MetaCyc pathway; reactions matched in BKMS-react)